Organism: Homo sapiens
Source: PhosphoSitePlus regulatory sites

Modified sites with a known effect (1):
- Y33 phosphorylation: EENESPHyDDVHEYL | function: activity, induced; molecular association, regulation | protein binding: Fyn (induced) | PMID 10930415

Protein: CLIC5 (CLIC family member 5)
Protein type: Membrane protein, integral; Motility/polarity/chemotaxis
UniProt: Q9NZA1
